Pathway figure: Functional and clinical characteristics of focal adhesion kinases in cancer progression
Paper: Functional and clinical characteristics of focal adhesion kinases in cancer progression. Zhaoyu Zhang, et al. Front Cell Dev Biol. 2022;10:1040311. PMC9666724, F4
Candidate Homo sapiens genes, from OCR of the figure and alias matching: TAM, CCL5, CCL7, CXCL10, TGFB2, VEGFC, SRC

Caption: FAK and the tumor microenvironment are intricately linked. The increase in chemokines secreted by tumor cells through FAK-related pathways induces the accumulation of immunosuppressive cells and suppresses immune killer cells, allowing tumor cells to gradually escape from the immune system (); meanwhile, FAK activates the VEGF-C-secreted signaling pathway within the tumor tissue, leading to enhanced vascular regeneration and lymphatic vessel regeneration around the tumor. Endothelial cells (), fibroblasts (), and adipocytes () surrounding the tumor can also contribute to the shaping of the TME by activating FAK-related pathways.
